A mathematical model (Arabidopsis)

Compartments: c_1 (size 1) GO:0005623

Species
- Aux/IAA: symbol I; initial 10; UniProt P49677 IAA1
- ARF: symbol A; initial 10; UniProt Q94JM3 ARF2
- Aux/IAA:Aux/IAA: symbol D_II; initial 10; UniProt P49677 IAA1
- Aux/IAA:ARF: symbol D_IA; initial 10; UniProt P49677 IAA1; UniProt Q94JM3 ARF2
- mRNA: symbol R; initial 1; CHEBI:33699
- auxin: symbol aux; initial 1.11; UniProt Q96247 AUX1

Reactions
1. reac_DIA (protein complex formation): ARF + Aux/IAA <=> Aux/IAA:ARF
   rate = k_IA * I * A - kprime_IA * D_IA
   GO:0006461
2. reac_DII (protein complex formation): Aux/IAA + Aux/IAA <=> Aux/IAA:Aux/IAA
   rate = k_II * I * I - kprime_II * D_II
   GO:0006461
3. reac_degrI (degradation): Aux/IAA => (nothing)
   modifier: auxin (raises the rate)
   rate = gamma_I * d_I * K_aux * aux / (K_aux * aux + 1) * I
   GO:0009056
4. reac_degrA (degradation): ARF => (nothing)
   rate = d_A * A
   GO:0009056
5. reac_degrDIA (degradation): Aux/IAA:ARF => (nothing)
   rate = d_IA * D_IA
   GO:0009056
6. reac_degrDII (degradation): Aux/IAA:Aux/IAA => (nothing)
   rate = d_II * D_II
   GO:0009056
7. reac_DIAxA (dissociation): Aux/IAA:ARF => ARF
   modifier: auxin (raises the rate)
   rate = gamma_I * d_I * K_aux * aux / (K_aux * aux + 1) * D_IA
   GO:0043241
8. reac_DIIxI (dissociation): Aux/IAA:Aux/IAA => Aux/IAA
   modifier: auxin (raises the rate)
   rate = gamma_I * d_I * K_aux * aux / (K_aux * aux + 1) * D_II
   GO:0043241
9. reac_degrR (degradation): mRNA => (nothing)
   rate = d_r * R
   GO:0009056
10. reac_prodI (production): (nothing) => Aux/IAA
   modifier: mRNA (raises the rate)
   rate = pi_I * R
   GO:0009058
11. reac_prodA (production): (nothing) => ARF
   rate = pi_A
   GO:0009058
12. reac_prodR (production): (nothing) => mRNA
   modifiers: ARF (raises the rate), Aux/IAA:ARF (lowers the rate), Aux/IAA (lowers the rate)
   rate = (1 + f_c / B_d * A * (1 + w_A * f_A * A / B_d)) / (1 + A / B_d * (1 + w_A * A / B_d) + w_I * A * I / (K_IA * B_d) + w_D * D_IA / B_d + k_Am)
   GO:0009299

Rules and equations
- aux = 1.11 * sin(2 * 3.1416 / 800 * (time - 200)) + 1.11
- kprime_IA = K_IA * k_IA
- kprime_II = K_II * k_II
- aux_basal = 1 / (K_aux * (gamma_I - 1))

Parameters
pi_I = 1; d_r = 0.007; d_A = 0.003; d_II = 0.003; d_IA = 0.003; k_II = 1; k_IA = 1; B_d = 100; f_A = 10; gamma_I = 10; K_aux = 1; K_II = 10
K_IA = 10; f_c = 10; w_A = 10; w_I = 10; w_D = 10; d_I = 0.05; pi_A = 1; k_Am = 10

This is Vernoux2011_AuxinSignaling_AuxinFluctuating (BioModels BIOMD0000000352).

Organism: Arabidopsis
Publication: PMID 21734647
Annotated as: GO:0009734

This model is from the article:
The auxin signalling network translates dynamic input into robust patterning at the shoot apex.
Vernoux T, Brunoud G, Farcot E, Morin V, Van den Daele H, Legrand J, Oliva M, Das P, Larrieu A, Wells D, Guédon Y, Armitage L, Picard F, Guyomarc'h S, Cellier C, Parry G, Koumproglou R, Doonan JH, Estelle M, Godin C, Kepinski S, Bennett M, De Veylder L, Traas J. Mol Syst Biol. 2011 Jul 5;7:508. 21734647 ,
Abstract:
The plant hormone auxin is thought to provide positional information for patterning during development. It is still unclear, however, precisely how auxin is distributed across tissues and how the hormone is sensed in space and time. The control of gene expression in response to auxin involves a complex network of over 50 potentially interacting transcriptional activators and repressors, the auxin response factors (ARFs) and Aux/IAAs. Here, we perform a large-scale analysis of the Aux/IAA-ARF pathway in the shoot apex of Arabidopsis, where dynamic auxin-based patterning controls organogenesis. A comprehensive expression map and full interactome uncovered an unexpectedly simple distribution and structure of this pathway in the shoot apex. A mathematical model of the Aux/IAA-ARF network predicted a strong buffering capacity along with spatial differences in auxin sensitivity. We then tested and confirmed these predictions using a novel auxin signalling sensor that reports input into the signalling pathway, in conjunction with the published DR5 transcriptional output reporter. Our results provide evidence that the auxin signalling network is essential to create robust patterns at the shoot apex. Note:
Figure 4 of the supplementary material of the reference article has been reproduced here. In this model, the fluctuations of auxin level is represented using sinux function. Time evolution of the variables AUX/IAA (I) and mRNA (R) are plotted, under the influence of fluctuations of auxin level. pi_A is varied between 0 and 2 by steps of 0.1.